MNXR199494: reaction in the MetaNetX namespace

Reaction: keto-D-tagatose = beta-D-tagatopyranose
Mass and charge balanced.
Compounds:
- keto-D-tagatose (MNXM1364100; chebi:47693), C6H12O6, charge 0, SMILES O=C(CO)[C@@H](O)[C@@H](O)[C@H](O)CO
- beta-D-tagatopyranose (MNXM1364101; chebi:49092), C6H12O6, charge 0, SMILES OC[C@@]1(O)OC[C@@H](O)[C@H](O)[C@@H]1O

The same reaction in each source database:
- MetaCyc RXN-22723: beta-D-tagatopyranose <=> keto-D-tagatose
